MNXR108745: (S)-3-methyl-2-oxopentanoate:[dihydrolipoyllysine-residue (2-methylpropanoyl)transferase] lipoyllysine 2-oxidoreductase (decarboxylating, acceptor-2-methylpropanoylating)

Reaction: (S)-3-methyl-2-oxopentanoate (MNXM1363845) + Enzyme N6-(lipoyl)lysine (MNXM741250) = CO2 (MNXM13) + [Dihydrolipoyllysine-residue (2-methylpropanoyl)transferase] S-(2-methylbutanoyl)dihydrolipoyllysine (MNXM738206)
Not balanced or not checked.
Compounds:
- (S)-3-methyl-2-oxopentanoate (MNXM1363845; chebi:35146), C6H9O3, charge -1, SMILES CC[C@H](C)C(=O)C(=O)[O-]
- Enzyme N6-(lipoyl)lysine (MNXM741250; keggC:C15972), C8H14NOS2*, charge 0, SMILES [*]NC(=O)CCCC[C@@H]1CCSS1
- CO2 (MNXM13; chebi:16526), CO2, charge 0, SMILES O=C=O
- [Dihydrolipoyllysine-residue (2-methylpropanoyl)transferase] S-(2-methylbutanoyl)dihydrolipoyllysine (MNXM738206; keggC:C15979), C13H24NO2S2*, charge 0, SMILES [*]NC(=O)CCCC[C@@H](S)CCSC(=O)[C@@H](C)CC
EC numbers: 1.2.4.4 (3-methyl-2-oxobutanoate dehydrogenase (2-methylpropanoyl-transferring))

The same reaction in each source database:
- KEGG R04225 ((S)-3-methyl-2-oxopentanoate:[dihydrolipoyllysine-residue (2-methylpropanoyl)transferase] lipoyllysine 2-oxidoreductase (decarboxylating, acceptor-2-methylpropanoylating)): (S)-3-Methyl-2-oxopentanoic acid + Enzyme N6-(lipoyl)lysine <=> [Dihydrolipoyllysine-residue (2-methylpropanoyl)transferase] S-(2-methylbutanoyl)dihydrolipoyllysine + CO2
